Causal activity model. Organism: Danio rerio.

1. activity of tph1a [PMID 33271304]
   is causally upstream of or within response to hypoxia [PMID 33271304]

2. activity of tph1b [PMID 33271304]
   is causally upstream of or within response to hypoxia [PMID 33271304]
Other statements:
- molecular_function
- response to hypoxia
- tph1a
- tph1b

Gene products: tph1a, tph1b

Model: Response to hypoxia enabled by tph1a and tph1b Drer